Regulator: SIRT1 (sirtuin 1) (part 3 of 3)
Species: Homo sapiens
Database: CollecTRI2
Regulator class: transcription cofactor
Content: signed links from curated resources and from text mining of abstracts (ExTRI2); counts in brackets are statements of an increase or a decrease

Repressed targets, continued:
- GZMB: ExTRI2; PMID 29191913
- MLXIPL: ExTRI2 (1 up, 7 down); PMID 27989594, 21103071, 27702549, 27125489
- SMAD7: ExTRI2 (0 up, 7 down); PMID 17098745, 30147698, 24850427, 18453574
- TBX3: ExTRI2, TRRUST (1 up, 2 down); PMID 20631301, 32627000
- SLC17A5: ExTRI2; PMID 34853966
- HAS2: ExTRI2 (1 up, 5 down); PMID 31932306, 32623953, 33432584
- CCL2: ExTRI2 (1 up, 10 down); PMID 29277325, 28477980, 27650558, 28966618, 21115502, 29854096, 27505710, 19819989 and 2 more
- SNHG15: ExTRI2; PMID 34868528
- PABPN1: ExTRI2; PMID 30739015
- RNASEH1: ExTRI2 (0 up, 4 down); PMID 37388553
- SREBF2: ExTRI2 (2 up, 3 down); PMID 31555133, 29446047, 23480676, 27001618, 24331693
- KAT5: ExTRI2 (1 up, 4 down); PMID 22586264, 20100829, 19895790, 25301942
- HDAC4: ExTRI2 (0 up, 3 down); PMID 33065288, 37049466
- FGB: ExTRI2 (0 up, 5 down); PMID 31201813
- SLC12A8: ExTRI2; PMID 34097876
- IL6: ExTRI2 (16 up, 41 down); PMID 29055943, 24672028, 31210330, 30690290, 28477980, 34259031, 32026477, 30578970 and 40 more
- ATG7: ExTRI2 (2 up, 3 down); PMID 33037751, 26872534, 30091035, 30840871, 35318613, 32528730, 30426321
- TNFRSF10A: ExTRI2; PMID 23972545
- LEF1: ExTRI2 (0 up, 4 down); PMID 35594394, 34315467, 28389425
- ARHGAP5: ExTRI2 (0 up, 3 down); PMID 30250020
- CRP (C-reactive protein): ExTRI2 (0 up, 3 down); PMID 21176092, 27505710
- VDAC1: ExTRI2; PMID 28826100
- MMP2: ExTRI2 (9 up, 13 down); PMID 30258927, 30857762, 23038275, 32564302, 33437206, 25979359, 25967595, 33968038 and 5 more
- NFKBIA (NFKB inhibitor alpha): ExTRI2; PMID 17201918
- SFRP2: ExTRI2 (0 up, 2 down); PMID 26568817, 27776347
- PYCARD: ExTRI2 (1 up, 3 down); PMID 31302140, 32651843, 36127628, 34112288
- CHEK2: ExTRI2 (0 up, 5 down); PMID 30902968, 31209362
- BCL2A1 (BCL2 related protein A1): ExTRI2 (2 up, 1 down); PMID 21471201
- SREBF1: ExTRI2, NTNU Curated (11 up, 22 down); PMID 22984430, 22982377, 33426334, 25270091, 20817729, 26026874, 19285015, 29574225 and 27 more
- MFN2: ExTRI2 (3 up, 4 down); PMID 29436693, 35318101, 38089747, 37415667, 36561976, 34309383, 37632551, 29774638 and 2 more
- SPI1: ExTRI2; PMID 34294459, 26956118
- H2AX: ExTRI2 (2 up, 1 down); PMID 35258628, 32426286, 26431905, 25365214
- ISYNA1: ExTRI2 (1 up, 4 down); PMID 28966618, 22507555, 19272442, 26895796, 35353360, 29132743
- TH: ExTRI2 (1 up, 4 down); PMID 19285077, 23977047, 4227884, 29728703, 19539713, 35158021
- SELE: ExTRI2, TRRUST (0 up, 3 down); PMID 21810449, 25001863, 25959124
- MAPT: ExTRI2 (0 up, 3 down); PMID 29226865, 20869593, 32310828
- VWF: ExTRI2 (0 up, 2 down); PMID 28910974, 31450612
- BRAF: ExTRI2; PMID 35045286
- NPPB: ExTRI2; PMID 29566363
- BCLAF1: ExTRI2 (0 up, 4 down); PMID 21454709
- WRN: ExTRI2, TRRUST; PMID 17996922, 25801465, 18203716
- KEAP1: ExTRI2 (0 up, 3 down); PMID 37437439, 28986066
- EP300: ExTRI2 (0 up, 7 down); PMID 30093977, 15632193, 23297412, 28365154, 25707573
- CACNA1C: ExTRI2 (1 up, 1 down); PMID 31927009, 32342656
- BRCC3: ExTRI2; PMID 38141805
- HEY2: ExTRI2 (0 up, 2 down); PMID 23028940, 34961513
- SESN2: ExTRI2 (0 up, 2 down); PMID 35452917
- IL33R: ExTRI2 (0 up, 2 down); PMID 32116550
- CRTC2: ExTRI2 (1 up, 2 down); PMID 18849969
- COL1A1: ExTRI2; PMID 37804655
- DDT: ExTRI2; PMID 29368299
- CCNG2: ExTRI2; PMID 21920899
- HOTAIR: ExTRI2; PMID 30536334
- NKX6-1: ExTRI2; PMID 31993545
- TRPV4 (transient receptor potential cation channel subfamily V member 4): ExTRI2; PMID 31735085
- PGAM1: ExTRI2; PMID 22157007
- SHC1: ExTRI2, TRRUST (2 up, 23 down); PMID 21778425, 37144632, 23993977, 26845416, 31885776, 28578410, 36716673, 22744176 and 8 more
- CREBZF: ExTRI2; PMID 19690166
- KLF4: ExTRI2 (1 up, 2 down); PMID 30038266, 33968038
- CEBPB: ExTRI2 (2 up, 2 down); PMID 27670404, 26655722, 19182797, 36999720
- H19: ExTRI2; PMID 35410483
- CX3CR1: ExTRI2; PMID 34555433
- PAK4: ExTRI2; PMID 37591884
- SPP1: ExTRI2 (1 up, 2 down); PMID 33249095, 21745208
- DACT1 (dishevelled binding antagonist of beta catenin 1): ExTRI2 (0 up, 2 down); PMID 26568817, 27776347
- CYP2E1: ExTRI2; PMID 32053237
- CA9: ExTRI2 (0 up, 2 down); PMID 25843777, 34520103
- HEY1: ExTRI2 (0 up, 2 down); PMID 23028940, 27524235
- COL10A1: ExTRI2, TRRUST, SIGNOR (0 up, 5 down); PMID 21337390
- ZKSCAN4 (zinc finger with KRAB and SCAN domains 4): ExTRI2; PMID 35124181
- CCND1: ExTRI2, TRRUST (3 up, 8 down); PMID 21474819, 26273643, 22640743, 24107295, 34270373, 22919283, 32328069, 25956474
- MMP7: ExTRI2 (2 up, 5 down); PMID 23583181, 35094303, 26316584, 25424420
- IREB2: ExTRI2; PMID 36600258
- ESR1: ExTRI2 (5 up, 3 down); PMID 19995796, 33650791, 36568088, 33458788, 21947282, 29752474, 21596782, 23169992
- PARN: ExTRI2; PMID 32457045
- COL6A1: ExTRI2; PMID 33854178
- CASP9: ExTRI2 (1 up, 2 down); PMID 29845208, 31636473
- MXD1: ExTRI2 (0 up, 2 down); PMID 29383100
- CLDN4 (claudin 4): ExTRI2; PMID 32657204
- LAMP1: ExTRI2 (1 up, 1 down); PMID 34531546, 31544977
- TTF1: ExTRI2; PMID 37569904
- ACTA2: ExTRI2 (0 up, 3 down); PMID 21652783, 26891034
- VLDLR: ExTRI2; PMID 37142180
- ASCL1: ExTRI2 (0 up, 3 down); PMID 18344989, 22629307, 19281771, 28351214, 21144831
- KAT8: ExTRI2 (1 up, 1 down); PMID 22586264
- IGF1: ExTRI2 (2 up, 11 down); PMID 23359486, 23980167, 36001411, 24167473, 25050904, 37544742, 30121911, 37895086 and 2 more
- YY1: ExTRI2; PMID 32053237
- SGK1: ExTRI2; PMID 28609708
- S100A4 (S100 calcium binding protein A4): ExTRI2; PMID 25710021
- CAMK2G (calcium/calmodulin dependent protein kinase II gamma): ExTRI2; PMID 32342656
- MIR1185-1: ExTRI2; PMID 33046442
- NOX4: ExTRI2 (1 up, 13 down); PMID 38001778, 29621765, 36304485, 21652783, 32441762, 37501791, 29097815, 37077409 and 4 more
- AGTRAP: ExTRI2 (0 up, 2 down); PMID 18420994
- PTGDR: ExTRI2; PMID 26460121
- SELP: ExTRI2 (0 up, 2 down); PMID 28910974, 31450612
- HCRT: ExTRI2 (1 up, 3 down); PMID 23625921, 30019499, 28762874
- TUBA1B: ExTRI2 (0 up, 2 down); PMID 33556638, 34322899
- HMGA1: ExTRI2 (1 up, 1 down); PMID 23480676, 24331693, 26834854
- PARP2: ExTRI2; PMID 24757201
- NPPA: ExTRI2 (1 up, 2 down); PMID 23297412, 35029280, 29771428
- DCTN6 (dynactin subunit 6): ExTRI2 (2 up, 2 down); PMID 27514448, 33197900, 18922599, 27708228, 23881456
- PRL: ExTRI2; PMID 35839571
- NLRP1: ExTRI2 (0 up, 5 down); PMID 30342528
- DUSP6: ExTRI2; PMID 21698133
- STAT1: ExTRI2 (0 up, 2 down); PMID 33021962, 27865166
- XBP1: ExTRI2 (1 up, 2 down); PMID 21723843, 20955178, 33664991, 21321189
- S100A10: ExTRI2; PMID 31302140
- SATB1: ExTRI2; PMID 21703114, 22328728
- GABARAPL1: ExTRI2; PMID 38010098
- SP7: ExTRI2 (1 up, 1 down); PMID 35032339, 21745208, 30026585
- TNF: ExTRI2, TRRUST (14 up, 39 down); PMID 21245135, 26318035, 29467553, 33559894, 21742641, 30456702, 29374923, 27878240 and 45 more
- IL11: ExTRI2 (0 up, 3 down); PMID 35906886
- FOXP3: ExTRI2, TRRUST (1 up, 8 down); PMID 21533107, 35664563, 29524861, 32798974, 29336238, 34950150, 21199917, 27646435 and 2 more
- CTSD: ExTRI2; PMID 34531546
- CDKN1A: ExTRI2, TRRUST (9 up, 36 down); PMID 15130752, 21719763, 23474493, 33825400, 27792110, 26273643, 29383100, 25109285 and 39 more
- S100B (S100 calcium binding protein B): ExTRI2 (0 up, 2 down); PMID 26902357, 24631135
- CFH: ExTRI2, TRRUST; PMID 17558024
- PVALB: ExTRI2 (0 up, 2 down); PMID 23028640
- HOXA9: ExTRI2 (1 up, 1 down); PMID 23630229, 21502975
- AGTR1: ExTRI2 (0 up, 5 down); PMID 27659793, 18420994, 24444314
- CXCR2: ExTRI2; PMID 33040052
- DNM1L: ExTRI2 (2 up, 6 down); PMID 29575122, 29593530, 31168914, 30579931, 33802063, 31247492
- TXNIP: ExTRI2 (0 up, 3 down); PMID 37742607, 36881408, 31858651
- DES: ExTRI2; PMID 29566363
- ANGPTL3: ExTRI2; PMID 31273790
- AQP3: ExTRI2 (0 up, 2 down); PMID 24726500
- PER2 (period circadian regulator 2): ExTRI2 (3 up, 3 down); PMID 33869182, 18662546, 30348778, 19299583, 32850472, 27346580, 22274616
- HSPD1: ExTRI2 (0 up, 2 down); PMID 35517847
- IL4: ExTRI2; PMID 26627546, 28270525
- SLC7A1: ExTRI2 (0 up, 2 down); PMID 22055503
- HSPA4: ExTRI2, TRRUST (0 up, 3 down); PMID 23349863, 19229036, 28122311
- HES1: ExTRI2 (1 up, 6 down); PMID 26804914, 25245521, 34961513, 27524235, 28351214, 18829436, 21169561
- SNAI1 (snail family transcriptional repressor 1): ExTRI2 (2 up, 1 down); PMID 29656187, 30514680, 34826187
- MIR34A: ExTRI2 (3 up, 6 down); PMID 35105933, 33517853, 21565980, 32755834, 25982144, 27387128, 25281835, 24548601 and 2 more
- CSF1: ExTRI2 (0 up, 3 down); PMID 37709574
- SOX9: ExTRI2 (4 up, 6 down); PMID 24962570, 33577016, 22152608, 26990002, 29095837, 33610183
- CXCL8: ExTRI2 (13 up, 12 down); PMID 24894820, 25635860, 34826187, 29784872, 21742641, 33766523, 29854096, 35843094 and 15 more
- MLKL: ExTRI2 (1 up, 1 down); PMID 35840944, 37077409
- TNFRSF11B: ExTRI2 (1 up, 2 down); PMID 25290095, 24333336
- ERN1: ExTRI2; PMID 30864731
- ACSS1 (acyl-CoA synthetase short chain family member 1): ExTRI2; PMID 21701047
- SUN2: ExTRI2; PMID 33931868
- TRPC6: ExTRI2; PMID 31378931
- NBN: ExTRI2, TRRUST (1 up, 2 down); PMID 18692496, 33239236, 17612497, 18156798, 18215521
- PKM: ExTRI2 (0 up, 4 down); PMID 37101542, 36309049, 37321526
- APP: ExTRI2 (0 up, 11 down); PMID 30771155, 31663252, 30887246, 27001618, 24874077, 27484949, 27889467, 24903973 and 4 more
- SQSTM1: ExTRI2 (0 up, 3 down); PMID 33854041, 34957557
- FAS: ExTRI2 (1 up, 2 down); PMID 32088430, 23480676, 31295378, 24331693
- GGH: ExTRI2 (0 up, 2 down); PMID 23292070
- ERO1A: ExTRI2; PMID 17452443
- PTEN: ExTRI2 (2 up, 4 down); PMID 35428355, 25722455, 32538772, 31889362
- SCNN1A: ExTRI2 (0 up, 8 down); PMID 19491102, 24011580, 33362546, 22440088
- GHRL: ExTRI2; PMID 22038824
- CASP1: ExTRI2 (2 up, 6 down); PMID 30980521, 31396314, 32651843, 32194991, 33178042, 34112288, 27930969, 36127628
- CXCL9 (C-X-C motif chemokine ligand 9): ExTRI2; PMID 30121911
- CEBPA: ExTRI2 (1 up, 1 down); PMID 23628454, 29550483, 22234917, 27357961
- MAP3K7: ExTRI2 (1 up, 1 down); PMID 31029687
- MRGPRF: ExTRI2; PMID 24672028
- DKK1: ExTRI2 (0 up, 2 down); PMID 19351856
- BRCA1: ExTRI2; PMID 30093977
- HSPB6: ExTRI2; PMID 35305383
- SCN9A: ExTRI2 (2 up, 5 down); PMID 32089065, 37192244
- TLR4: ExTRI2 (1 up, 10 down); PMID 30026098, 30345866, 27916733, 32165863, 37436145, 31877121, 25922201, 36529079 and 1 more
- PMAIP1 (phorbol-12-myristate-13-acetate-induced protein 1): ExTRI2 (1 up, 6 down); PMID 25973238, 26903157, 24441046, 37148702, 34445574
- IRGM: ExTRI2 (0 up, 2 down); PMID 36466662
- IL17F: ExTRI2 (0 up, 2 down); PMID 23395551, 30124203

Targets with no sign in the literature, given a positive sign by the database's default rules (128):
- NAT2 (N-acetyltransferase 2): ExTRI2; PMID 30149019
- IRF1 (interferon regulatory factor 1): ExTRI2; PMID 29280055
- ATP2A3 (ATPase sarcoplasmic/endoplasmic reticulum Ca2+ transporting 3): ExTRI2; PMID 31170043, 30786847
- APBB1 (amyloid beta precursor protein binding family B member 1): ExTRI2; PMID 33938178
- SLC39A5 (solute carrier family 39 member 5): ExTRI2; PMID 30324491
- SFTPA1 (surfactant protein A1): ExTRI2; PMID 36335462
- NR5A1 (nuclear receptor subfamily 5 group A member 1): ExTRI2; PMID 25763637
- NDUFV1 (NADH:ubiquinone oxidoreductase core subunit V1): ExTRI2; PMID 10736133, 8681190
- PCSK2 (proprotein convertase subtilisin/kexin type 2): ExTRI2; PMID 26755731
- RAB25 (RAB25, member RAS oncogene family): ExTRI2; PMID 30445998
- ABL1 (ABL proto-oncogene 1, non-receptor tyrosine kinase): ExTRI2; PMID 27384990
- EIF2AK3 (eukaryotic translation initiation factor 2 alpha kinase 3): ExTRI2; PMID 34089864
- NCOR1 (nuclear receptor corepressor 1): ExTRI2; PMID 22539994
- FBXW7 (F-box and WD repeat domain containing 7): ExTRI2; PMID 35348966
- NDUFS1 (NADH:ubiquinone oxidoreductase core subunit S1): ExTRI2; PMID 10736133, 8681190
- MEF2A (myocyte enhancer factor 2A): ExTRI2; PMID 16166628
- GRIA2 (glutamate ionotropic receptor AMPA type subunit 2): ExTRI2; PMID 24239129
- ABCA3 (ATP binding cassette subfamily A member 3): ExTRI2; PMID 29514828
- IL5 (interleukin 5): ExTRI2; PMID 36313381
- MECP2 (methyl-CpG binding protein 2): ExTRI2; PMID 35839949, 32148659
- YWHAZ (tyrosine 3-monooxygenase/tryptophan 5-monooxygenase activation protein zeta): ExTRI2; PMID 21884983
- OGG1 (8-oxoguanine DNA glycosylase): ExTRI2; PMID 29643057
- MAP2K6 (mitogen-activated protein kinase kinase 6): ExTRI2; PMID 28811647
- CREBBP (CREB binding lysine acetyltransferase): ExTRI2; PMID 23395904
- LINC00958 (long independently transcribed non-coding RNA 958): ExTRI2; PMID 34384029
- ATP6AP2 (ATPase H+ transporting accessory protein 2): ExTRI2; PMID 24990896
- ADAM17 (ADAM metallopeptidase domain 17): ExTRI2; PMID 24548422
- CCL11 (C-C motif chemokine ligand 11): ExTRI2; PMID 37274900
- CDK2 (cyclin dependent kinase 2): ExTRI2; PMID 27991597
- SCD (stearoyl-CoA desaturase): ExTRI2; PMID 22982377
- CASP2 (caspase 2): ExTRI2; PMID 21884983
- SEC23IP (SEC23 interacting protein): ExTRI2; PMID 29807012
- PTPN22 (protein tyrosine phosphatase non-receptor type 22): ExTRI2; PMID 22185448
- MECOM (MDS1 and EVI1 complex locus): ExTRI2; PMID 21555002
- GRIA1 (glutamate ionotropic receptor AMPA type subunit 1): ExTRI2; PMID 24239129
- GRHL3 (grainyhead like transcription factor 3): ExTRI2; PMID 34163012
- RAB40B (RAB40B, member RAS oncogene family): ExTRI2; PMID 34768078
- EEF1A1 (eukaryotic translation elongation factor 1 alpha 1): ExTRI2; PMID 36420535
- CPE (carboxypeptidase E): ExTRI2; PMID 24773342, 25549049
- TOPBP1 (DNA topoisomerase II binding protein 1): ExTRI2; PMID 25516717
- NFATC1 (nuclear factor of activated T cells 1): ExTRI2; PMID 29775898
- APEX1 (apurinic/apyrimidinic endodeoxyribonuclease 1): ExTRI2; PMID 19934257
- ZYX (zyxin): ExTRI2; PMID 19173742
- HOXD10 (homeobox D10): ExTRI2; PMID 26460121
- SDHA (succinate dehydrogenase complex flavoprotein subunit A): ExTRI2; PMID 29863652
- DEPDC1 (DEP domain containing 1): ExTRI2; PMID 36200529
- IRF7 (interferon regulatory factor 7): ExTRI2; PMID 29280055, 35879450
- GJA5 (gap junction protein alpha 5): ExTRI2; PMID 23548481
- XPA (XPA, DNA damage recognition and repair factor): ExTRI2; PMID 30327428
- MLH1 (mutL homolog 1): ExTRI2; PMID 24035280
- HES5 (hes family bHLH transcription factor 5): IntAct; PMID 25490446
- NR1D1 (nuclear receptor subfamily 1 group D member 1): ExTRI2; PMID 24415752
- PDCD1 (programmed cell death 1): ExTRI2; PMID 34326168
- GAPDH (glyceraldehyde-3-phosphate dehydrogenase): ExTRI2; PMID 34332079
- FOS (Fos proto-oncogene, AP-1 transcription factor subunit): ExTRI2; PMID 21474819, 29775898
- ACLY (ATP citrate lyase): ExTRI2; PMID 30513672
- AIF1 (allograft inflammatory factor 1): ExTRI2; PMID 29280055
- OPTN (optineurin): ExTRI2; PMID 35075807
- PLA2G4A (phospholipase A2 group IVA): ExTRI2; PMID 37766498
- ELK1 (ETS transcription factor ELK1): ExTRI2; PMID 23395904
- SFTPD (surfactant protein D): ExTRI2; PMID 36335462
- NDUFA10 (NADH:ubiquinone oxidoreductase subunit A10): ExTRI2; PMID 29863652
- CCN4 (cellular communication network factor 4): ExTRI2; PMID 28770437
- DGAT1 (diacylglycerol O-acyltransferase 1): ExTRI2; PMID 30641770
- CASP7 (caspase 7): ExTRI2; PMID 16288037
- DCX (doublecortin): ExTRI2; PMID 28937253
- ATP6V1B2 (ATPase H+ transporting V1 subunit B2): ExTRI2; PMID 26177453
- TET3 (tet methylcytosine dioxygenase 3): ExTRI2; PMID 26208454
- GPT (glutamic--pyruvic transaminase): ExTRI2; PMID 30794635
- MRPS5 (mitochondrial ribosomal protein S5): ExTRI2; PMID 30901096
- CRMP1 (collapsin response mediator protein 1): ExTRI2; PMID 37632551
- CYP8B1 (cytochrome P450 family 8 subfamily B member 1): ExTRI2; PMID 37315437
- GPR50 (G protein-coupled receptor 50): ExTRI2; PMID 26500489
- IL34 (interleukin 34): ExTRI2; PMID 28474064
- TLE1 (TLE family member 1, transcriptional corepressor): ExTRI2; PMID 28351214
- STK38L (serine/threonine kinase 38 like): ExTRI2; PMID 31427083
- NR1I2 (nuclear receptor subfamily 1 group I member 2): ExTRI2; PMID 21933665
- OGT (O-linked N-acetylglucosamine (GlcNAc) transferase): ExTRI2; PMID 32310828
- RANGAP1 (Ran GTPase activating protein 1): ExTRI2; PMID 36552538
- GPR39 (G protein-coupled receptor 39): ExTRI2; PMID 36525212
- DNMT3B (DNA methyltransferase 3 beta): ExTRI2; PMID 26104761
- PSEN1 (presenilin 1): ExTRI2; PMID 21277951
- NDUFA5 (NADH:ubiquinone oxidoreductase subunit A5): ExTRI2; PMID 10736133
- RFX5 (regulatory factor X5): ExTRI2; PMID 23079621
- TSPO (translocator protein): ExTRI2; PMID 35558879
- HBB (hemoglobin subunit beta): ExTRI2; PMID 28776729, 22328728
- USP8 (ubiquitin specific peptidase 8): ExTRI2; PMID 37438900
- BMP7 (bone morphogenetic protein 7): ExTRI2; PMID 35525025
- NDUFAB1 (NADH:ubiquinone oxidoreductase subunit AB1): ExTRI2; PMID 8681190
- KCNK5 (potassium two pore domain channel subfamily K member 5): ExTRI2; PMID 31861667
- DUOX2 (dual oxidase 2): ExTRI2; PMID 34456745
- TMPRSS11D (transmembrane serine protease 11D): ExTRI2; PMID 30794635
- MIR33A (microRNA 33a): ExTRI2; PMID 31294459
- PPP4C (protein phosphatase 4 catalytic subunit): ExTRI2; PMID 37309898
- PROX1 (prospero homeobox 1): ExTRI2; PMID 26477307
- NDUFV2 (NADH:ubiquinone oxidoreductase core subunit V2): ExTRI2; PMID 10736133, 8681190
- CXCR6 (C-X-C motif chemokine receptor 6): ExTRI2; PMID 26500489
- NECTIN2 (nectin cell adhesion molecule 2): ExTRI2; PMID 33958784
- SIRT1 (sirtuin 1): NTNU Curated; PMID 20660480
- IRF4 (interferon regulatory factor 4): ExTRI2; PMID 34294459
- MIR494 (microRNA 494): ExTRI2; PMID 30816451
- NEUROG2 (neurogenin 2): ExTRI2; PMID 21169561, 21144831
- CNBP (CCHC-type zinc finger nucleic acid binding protein): ExTRI2; PMID 38070792
- B3GALT5 (beta-1,3-galactosyltransferase 5): ExTRI2; PMID 31936807
- MCM10 (minichromosome maintenance 10 replication initiation factor): ExTRI2; PMID 23449222
- REN (renin): ExTRI2; PMID 38183511
- ACTB (actin beta): ExTRI2; PMID 17877786
- CYP7B1 (cytochrome P450 family 7 subfamily B member 1): ExTRI2; PMID 37315437
- XRCC5 (X-ray repair cross complementing 5): ExTRI2; PMID 35318613
- TRPM2 (transient receptor potential cation channel subfamily M member 2): ExTRI2; PMID 37261640
- MCAM (melanoma cell adhesion molecule): ExTRI2; PMID 25728681
- XIAP (X-linked inhibitor of apoptosis): ExTRI2; PMID 37461687, 37996424
- STAMBP (STAM binding protein): ExTRI2; PMID 24773342
- DRAM1 (DNA damage regulated autophagy modulator 1): ExTRI2; PMID 31491460
- CD38 (CD38 molecule): ExTRI2; PMID 30619097
- GATA3 (GATA binding protein 3): ExTRI2; PMID 29038009
- IRF8 (interferon regulatory factor 8): ExTRI2; PMID 28008797
- PLAG1 (PLAG1 zinc finger): ExTRI2; PMID 33617947
- ACE (angiotensin I converting enzyme): ExTRI2; PMID 33631165
- TOMM22 (translocase of outer mitochondrial membrane 22): ExTRI2; PMID 36139815
- PI3 (peptidase inhibitor 3): ExTRI2; PMID 23340254
- SIRT5 (sirtuin 5): ExTRI2; PMID 36139815
- CA2 (carbonic anhydrase 2): ExTRI2; PMID 23028640
- CYP27A1 (cytochrome P450 family 27 subfamily A member 1): ExTRI2; PMID 37315437
- IRF3 (interferon regulatory factor 3): ExTRI2; PMID 35879450
- NOVA2 (NOVA alternative splicing regulator 2): ExTRI2; PMID 18540863
- NKX2-1 (NK2 homeobox 1): ExTRI2; PMID 24011076
- ACSS2 (acyl-CoA synthetase short chain family member 2): ExTRI2; PMID 16790548
